Cep78 (MGI:MGI:1924386)
GO-CAM causal activity model. Organism: Mus musculus.

Annotated activities:
- Cep78 has no recorded molecular function [GO_REF:0000015]
Other statements:
- Cep78 (located in centriole) [GO_REF:0000008]
- Cep78 (located in centrosome) [GO_REF:0000008]